Pathway figure: OIS is a barrier to tumorigenesis
Paper: Oncogenic RAS in Cancers from the DNA Replication Stress and Senescence Perspective. Hervé Técher, et al. Cancers (Basel). 2024 Dec;16(23). PMC11640673, F3
Possible Homo sapiens genes, matched automatically to the figure's text: TP53, TP63, TP73, ATM, CDKN1A, TCEAL1, NSG1, H3P16, IFNA1, CXCL10, CXCL11, CXCL12, CXCL13, CXCL14, CXCL9, PF4, CXCL1, CXCL2, CXCL3, CXCL5, CXCL6, CXCL8, PPBP

Caption: OIS is a barrier to tumorigenesis. Ras oncogene (such as H-RASv12) can promote senescence by two main mechanisms: generation of RS and subsequent DNA damage signaling and activation of inflammatory response by the cGAS-STING pathway. Replication stress (RS) and cGAS-STING pathway are molecularly connected at different levels (shown with dashed arrows). Oncogenic stress may lead to the accumulation of cytosolic DNA because of genomic DNA damage and/or formation of micronuclei. Interferons (IFNs) and interferon stimulated genes (ISGs) have been proposed to generate RS and DNA lesions. Proliferation arrest upon senescence induction has been proposed to block tumorigenesis. As such, cancers do inactivate tumor suppressor genes, such as key factors of the DDR (1), or downregulate the cGAS-STING pathway (2). It has also been observed that some pro-inflammatory chemokines and cytokines can exert a pro-tumorigenic effect (3). Further details and references are in the main text
